Organism: Saccharomyces cerevisiae S288C
Source: Saccharomyces Genome Database

Targets (32):
- LEU2 (YCL018W), 3-isopropylmalate dehydrogenase: microarray RNA expression level
- HSP30 (YCR021C), Hsp30p: microarray RNA expression level
- RPL41A (YDL184C), 60S ribosomal protein eL41 RPL41A: microarray RNA expression level
- AGE1 (YDR524C), GTPase-activating protein AGE1: microarray RNA expression level
- PRB1 (YEL060C), proteinase B: microarray RNA expression level
- MF(ALPHA)2 (YGL089C), Mf(Alpha)2p: microarray RNA expression level
- AIM17 (YHL021C), Aim17p: microarray RNA expression level
- NOP10 (YHR072W-A), snoRNP complex protein NOP10: microarray RNA expression level
- SPL2 (YHR136C), Spl2p: microarray RNA expression level
- LYS1 (YIR034C), saccharopine dehydrogenase (NAD+, L-lysine-forming): microarray RNA expression level
- RPL43B (YJR094W-A), 60S ribosomal protein eL43 RPL43B: microarray RNA expression level
- RPL14A (YKL006W), 60S ribosomal protein eL14 RPL14A: microarray RNA expression level
- YKL177W: microarray RNA expression level
- STE3 (YKL178C), Ste3p: microarray RNA expression level
- FRE1 (YLR214W), ferric/cupric-chelate reductase: microarray RNA expression level
- RPS30A (YLR287C-A), 40S ribosomal protein eS30 RPS30A: microarray RNA expression level
- ATP14 (YLR295C), F1F0 ATP synthase subunit h: microarray RNA expression level
- RPS25B (YLR333C), 40S ribosomal protein eS25 RPS25B: microarray RNA expression level
- RPS29A (YLR388W), 40S ribosomal protein uS14 RPS29A: microarray RNA expression level
- COX8 (YLR395C), cytochrome c oxidase subunit VIII: microarray RNA expression level
- YLR464W, uncharacterized protein: microarray RNA expression level
- BSC3 (YLR465C), Dubious open reading frame; unlikely to encode a functional protein, based on available experimental and comparative sequence data; not conserved in closely related Saccharomyces species; 100% of YLR465C overlaps the uncharacterized ORF YLR464W and 86% of YLR465C overlaps the verified gene YRF1-4: microarray RNA expression level
- TSL1 (YML100W), trehalose 6-phosphate synthase/phosphatase complex subunit: microarray RNA expression level
- RPS10B (YMR230W), 40S ribosomal protein eS10 RPS10B: microarray RNA expression level
- RPL42A (YNL162W), 60S ribosomal protein eL42 RPL42A: microarray RNA expression level
- AVO1 (YOL078W), Avo1p: microarray RNA expression level
- PHM7 (YOL084W), Phm7p: microarray RNA expression level
- TOM6 (YOR045W), Tom6p: microarray RNA expression level
- MTR10 (YOR160W), mRNA transport regulator MTR10: microarray RNA expression level
- RPS10A (YOR293W), 40S ribosomal protein eS10 RPS10A: microarray RNA expression level
- FIT2 (YOR382W), Fit2p: microarray RNA expression level
- RPL43A (YPR043W), 60S ribosomal protein eL43 RPL43A: microarray RNA expression level

Regulator: HMS1
Regulator gene: YOR032C, Hms1p
